# UDP-D-xylose
KEGG glycan G10613
Also called: UDP-xylose; (UDP-Xyl)1

Properties:
- Composition: (UDP-Xyl)1

Reactions:
- UDP-D-xylose + [Protein]-L-serine <=> UDP + G00154 (R05925, EC 2.4.2.26, 2.4.2.63)
- UDP-D-xylose + G00015 <=> UDP + G00179 (R06016, EC 2.4.2.38)
- Xylan(n) + UDP-D-xylose <=> Xylan(n+1) + UDP (R06083, EC 2.4.2.24)
- UDP-D-xylose + G13051 <=> UDP + G03532 (R09290, EC 2.4.2.42)
- UDP-D-xylose + G13094 <=> UDP + G13095 (R12244, EC 2.4.2.61)
- G13096 + UDP-D-xylose <=> G13097 + UDP (R12297, EC 2.4.2.-)
- UDP-D-xylose + G03532 <=> UDP + G10913 (R12637, EC 2.4.2.62)

Comment:
- Same as: C00190
